Pathway: siroheme biosynthesis
Organism: Pseudomonas putida (strain ATCC 47054 / DSM 6125 / CFBP 8728 / NCIMB 11950 / KT2440)

Class: Porphyrin-containing compound metabolism

Sub-pathway: precorrin-2 from uroporphyrinogen III
Step 1 of 1: Siroheme synthase, gene cysG (PP_3999), UniProt Q88FT3, EC 2.1.1.107, 1.3.1.76, 4.99.1.4
  uroporphyrinogen III + 2 S-adenosyl-L-methionine = precorrin-2 + 2 S-adenosyl-L-homocysteine + H(+) [RHEA:32459]
  precorrin-2 + NAD(+) = sirohydrochlorin + NADH + 2 H(+) [RHEA:15613]
  siroheme + 2 H(+) = sirohydrochlorin + Fe(2+) [RHEA:24360]
  Function: Multifunctional enzyme that catalyzes the SAM-dependent methylations of uroporphyrinogen III at position C-2 and C-7 to form precorrin-2 via precorrin-1. Then it catalyzes the NAD-dependent ring dehydrogenation of precorrin-2 to yield sirohydrochlorin. Finally, it catalyzes the ferrochelation of sirohydrochlorin to yield siroheme.
  Evidence for the pathway: by sequence model

Sub-pathway: sirohydrochlorin from precorrin-2
Step 1 of 1: Siroheme synthase, gene cysG (PP_3999), UniProt Q88FT3, EC 2.1.1.107, 1.3.1.76, 4.99.1.4
  uroporphyrinogen III + 2 S-adenosyl-L-methionine = precorrin-2 + 2 S-adenosyl-L-homocysteine + H(+) [RHEA:32459]
  precorrin-2 + NAD(+) = sirohydrochlorin + NADH + 2 H(+) [RHEA:15613]
  siroheme + 2 H(+) = sirohydrochlorin + Fe(2+) [RHEA:24360]
  Function: Multifunctional enzyme that catalyzes the SAM-dependent methylations of uroporphyrinogen III at position C-2 and C-7 to form precorrin-2 via precorrin-1. Then it catalyzes the NAD-dependent ring dehydrogenation of precorrin-2 to yield sirohydrochlorin. Finally, it catalyzes the ferrochelation of sirohydrochlorin to yield siroheme.
  Evidence for the pathway: by sequence model

Sub-pathway: siroheme from sirohydrochlorin
Step 1 of 1: Siroheme synthase, gene cysG (PP_3999), UniProt Q88FT3, EC 2.1.1.107, 1.3.1.76, 4.99.1.4
  uroporphyrinogen III + 2 S-adenosyl-L-methionine = precorrin-2 + 2 S-adenosyl-L-homocysteine + H(+) [RHEA:32459]
  precorrin-2 + NAD(+) = sirohydrochlorin + NADH + 2 H(+) [RHEA:15613]
  siroheme + 2 H(+) = sirohydrochlorin + Fe(2+) [RHEA:24360]
  Function: Multifunctional enzyme that catalyzes the SAM-dependent methylations of uroporphyrinogen III at position C-2 and C-7 to form precorrin-2 via precorrin-1. Then it catalyzes the NAD-dependent ring dehydrogenation of precorrin-2 to yield sirohydrochlorin. Finally, it catalyzes the ferrochelation of sirohydrochlorin to yield siroheme.
  Evidence for the pathway: by sequence model
